# DLGAP4-TUBB4B complex

Organism: Homo sapiens
Source: CORUM
Cell line: HeLa cells
Purification: western blot; fluorescence microscopy; Identification by mass spectrometry
Reference: PMID 26496610

The Disks large-associated protein 4 (DLGAP4) was found to interact with the beta-tubulin TUBB4B (PMID: 26496610).

Subunits (2):
- DLGAP4 (DLG associated protein 4): Disks large-associated protein 4
- TUBB4B (tubulin beta 4B class IVb): Tubulin beta-4B chain

Functions: beta-tubulin binding
